Mechanistic interactions between VEGF-targeted anti-angiogenic therapy and checkpoint inhibitors in the systemic treatment of mRCC
Targeting the Tumor Microenvironment in Renal Cell Cancer Biology and Therapy. Isabel Heidegger, et al. Front Oncol. 2019;9:490. PMC6587703, F2

Mechanistic interactions between VEGF-targeted anti-angiogenic therapy and checkpoint inhibitors in the systemic treatment of mRCC. Various VEGF-targeted and mTOR-targeted anti-angiogenic agents are currently approved in mRCC, inhibiting VEGF-A (bevacizumab); VEGFR1-3, FGFR1-4, PDGFR- α, c-kit, and RET-oncogene (lenvatinib); c-MET, AXL and RET, and VEGFR2 (cabozantinib); c-KIT, FGFR, PDGFR, and VEGFR (pazopanib); VEGFR1-3, c-KIT, and PDGFR (axitinib); VEGFR, PDGFR, and Raf family kinases (sorafenib); VEGFRs, PDGFRs, and RET (sunitinib). Everolimus and temsirolimus are specific inhibitors of mTOR and interfere with the synthesis of proteins that regulate proliferation, growth and survival of tumor cells. These agents are more selective for the mTORC1 protein complex, with very little impact on the mTORC2 complex. Nevertheless, increased tumor hypoxia during this anti-angiogenic therapy is the key player for developing TKI resistance, with consecutive HIF-α accumulation. Under hypoxia, PD-L1 upregulation was dependent on HIF-2α in RCC, being associated with simultaneous VEGF overexpression. Moreover, specimens from patients treated with anti-angiogenic therapy were associated with enhanced expression of PD-L1 (). Thus, combined blockade of PD-L1 (avelumab or atezolizumab) or PD-1 (nivolumab or pembrolizumab) along with inhibition of the angiogenesis pathway is an innovative therapeutic concept in mRCC.

Automatic matches of the figure's words to Homo sapiens gene names (unchecked): GRB2, GAB1, CDC42, TGFA, VHL, PTEN, GAL, CD28, CCND1
